# 24-Hydroxy-3-oxocholest-4-en-26-oyl-CoA + NAD+ <=> 3,24-Dioxocholest-4-en-26-oyl-CoA + NADH + H+
KEGG reaction R13466

[Equation]
24-Hydroxy-3-oxocholest-4-en-26-oyl-CoA + NAD+ <=> 3,24-Dioxocholest-4-en-26-oyl-CoA + NADH + H+

[Compounds]
  NAD+ (C00003, C21H28N7O14P2)
  NADH (C00004, C21H29N7O14P2)
  H+ (C00080, H)
  24-Hydroxy-3-oxocholest-4-en-26-oyl-CoA (C23012, C48H76N7O19P3S)
  3,24-Dioxocholest-4-en-26-oyl-CoA (C23013, C48H74N7O19P3S)

[Substrate-product pairs]
  24-Hydroxy-3-oxocholest-4-en-26-oyl-CoA / 3,24-Dioxocholest-4-en-26-oyl-CoA (RC00089)

[Pathways]
  Steroid degradation (map00984)
  Microbial metabolism in diverse environments (map01120)

[Enzymes]
  (EC 1.1.1.-)

[Comment]
  beta-hydroxyacyl-CoA dehydrogenase
